D-3-phosphoglycerate dehydrogenase (serA, PA0316); also called PGDH

Organism: Pseudomonas aeruginosa PAO1
General function: Involved in amino acid binding
Specific function: 3-phospho-D-glycerate + NAD(+) = 3- phosphonooxypyruvate + NADH

Metabolites
3-Phospho-D-glycerate; 3-Phosphoglycerate; D-2-Hydroxyglutaric acid; Hydrogen ion; NAD; NADH; Oxoglutaric acid; Phosphohydroxypyruvic acid

Gene Ontology
Function: amino acid binding; binding; carboxylic acid binding; catalytic activity; cofactor binding; NAD or NADH binding; nucleotide binding; oxidoreductase activity; oxidoreductase activity, acting on CH-OH group of donors; oxidoreductase activity, acting on the CH-OH group of donors, NAD or NADP as acceptor
Process: metabolic process